Organism: Homo sapiens
Source: TCDB, family

Members (4):
1. STARD3, STARD3NL, STARD4, STARD7

Category: Mitochondrial StAR-related Lipid Transfer Protein (StAR)